Organism: Drosophila melanogaster
Assembly: Heterodimer

Components:
- eIF4E1 (Eukaryotic translation initiation factor 4E1, UniProt P48598), 1 copy
- cup (Protein cup, UniProt Q9VMA3), 1 copy

PDB structures: 4AXG
Evidence: physical interaction evidence used in manual assertion (ECO:0000353); intact:EBI-300242
References: PMID 14723848

Complex: eIF4E-cup complex
Complex Portal accession: CPX-3177

Causes translational repression. Prevents assembly of ribosomes at the mRNA by interfacing with a sequence-specific RNA-binding protein leading to recruitment of the CCR4 complex and consequently, reduction of the mRNA's poly(A) tail length. Required for dorso-ventral pattern formation in the embryo: liaises with Bruno (O02374) and Smaug (Q23972), which bind to oskar and nanos mRNAs, respectively, to prevent their translation before posterior localization.

Properties: Cup interacts with eIF4E as two short alpha-helices connected by a linker. The N-terminal segment of Cup includes the eIF4E consensus motif (YxxxxLsigma, where x is any residue and sigma is a hydrophobic residue) that docks at the convex surface of eIF4E, where it contacts part of the unstructured N terminus of the protein. After a linker of about 20 residues, Cup extends laterally on eIF4E, where a few, mainly hydrophobic, interactions create a specific binding surface distinct from the consensus binding site. This second helix of Cup binds in an antiparallel fashion to the outermost beta-strand on the side of eIF4E and continues with a short beta-turn that extends back toward the convex surface of the protein. Both binding sites of Cup are situated away from the mRNA 5' cap-binding pocket of eIF4E.

Gene Ontology: negative regulation of oskar mRNA translation (GO:0007319); translation repressor activity (GO:0030371); dorsal/ventral pattern formation (GO:0009953); female meiotic division (GO:0007143); eif4e-cup complex (GO:1990500)